# putative membrane protein
KEGG ortholog K08990
Symbol: ycjF

## Functional classification
* KEGG Orthology (KO) > Not Included in Pathway or Brite > Poorly characterized > General function prediction only

## Genes in model organisms
* Escherichia coli K-12 MG1655: ycjF

## Cross-references
* COG: COG3768

## References
* Rasouly A et al. YbeY, a heat shock protein involved in translation in Escherichia coli. J Bacteriol 191:2649-55 (2009) PMID:19181801
